(S)-3-hydroxy-3-methylglutaryl-CoA degradation in Pseudomonas aeruginosa (strain ATCC 15692 / DSM 22644 / CIP 104116 / JCM 14847 / LMG 12228 / 1C / PRS 101 / PAO1)

Class: Metabolic intermediate metabolism

Sub-pathway: acetoacetate from (S)-3-hydroxy-3-methylglutaryl-CoA
Step 1 of 1: 3-hydroxy-3-isohexenylglutaryl-CoA/hydroxy-methylglutaryl-CoA lyase, gene liuE (PA2011), UniProt Q9I2A0, EC 4.1.3.26, 4.1.3.4
  3-hydroxy-3-(4-methylpent-3-en-1-yl)glutaryl-CoA = 7-methyl-3-oxooct-6-enoyl-CoA + acetate [RHEA:23084] PMID:19459965, PMID:19597963
  (3S)-3-hydroxy-3-methylglutaryl-CoA = acetoacetate + acetyl-CoA [RHEA:24404] PMID:19597963
  Cofactors: Mg(2+), Mn(2+)
  Function: Involved in the L-leucine, isovalerate and acyclic monoterpene catabolism. Catalyzes the cleavage of 3-hydroxy-3-methylglutaryl-CoA (HMG-CoA) to yield acetyl-CoA and acetoacetate. It can also catalyze the cleavage of 3-hydroxy-3-isohexenylglutaryl-CoA (HIHG_CoA) to yield 7-methyl-3-oxooct-6-enoyl-CoA and acetate.
  Evidence for the pathway: curator inference
